Organism: Desulfovibrio magneticus RS-1
Source: RegPrecise 3
Regulator type: Transcription factor
Regulation mode: repressor
Size: 1 genes in 1 operons
Method: comparative genomics reconstruction; positions are relative to the first gene's start codon

Regulated operons:
Operon znuA
  Site: ATGCAACTTTGTTGCAT at 0 (score 6.3)
  znuA (DMR_26850): Zinc ABC transporter, periplasmic-binding protein ZnuA

Regulon: Zur regulon
Biological process: Zinc homeostasis
Effector: Zinc ion, (Zn2+)
Regulator family: FUR
Regulator locus tag: DMR_26810
Regulog: Zur - Desulfovibrionales
